L-leucine biosynthesis in Brachyspira hyodysenteriae (strain ATCC 49526 / WA1)

Class: Amino-acid biosynthesis

Sub-pathway: L-leucine from 3-methyl-2-oxobutanoate
Step 2 of 4: 3-isopropylmalate dehydratase small subunit, gene leuD (BHWA1_01042), UniProt C0R087, EC 4.2.1.33
  (2R,3S)-3-isopropylmalate = (2S)-2-isopropylmalate [RHEA:32287]
  Function: Catalyzes the isomerization between 2-isopropylmalate and 3-isopropylmalate, via the formation of 2-isopropylmaleate.
  Evidence for the pathway: by sequence model
